Regulon: ThiR regulon
Species: Pyrococcus furiosus DSM 3638
Database: RegPrecise 3
Biological process: Thiamine transport; Thiamine biosynthesis
Effector: Thiamine phosphate
Regulator family: [Other]
Regulator locus tag: PF0601
Regulog: ThiR - Thermococcales
Regulator type: Transcription factor
Regulation mode: repressor
Size: 9 genes in 4 operons
Method: comparative genomics reconstruction; positions are relative to the first gene's start codon

Regulated operons:
Operon thiB
  Site: AGAACACAGTTTT at -45 (score 4.6)
  thiB (PF1751): Thiamin ABC transporter, substrate-binding component
Operon thi4
  Sites: AAAACTTGGTTTT at -93 (score 5.2); AAAACAAAGTTTT at -48 (score 5.4); AAAACTCAGTTTT at -27 (score 5.4)
  thi4 (PF1530): Thiazole biosynthetic enzyme Thi4
Operon thiC
  Sites: AAAACTGAGTTTT at -114 (score 5.4); AAAACTTTGTTTT at -93 (score 5.4); AAAACCAAGTTTT at -48 (score 5.2)
  thiC (PF1531): Thiamin biosynthesis protein ThiC
Operon tenA1-tenA2-cytX-thiM-thiE-thiDN
  Site: ATAACTTGGTTTT at -68 (score 5.1)
  tenA1 (PF1338): Thiaminase II (EC 3.5.99.2)
  tenA2 (PF1337): Thiaminase II (EC 3.5.99.2)
  cytX (PF1336): Hydroxymethylpyrimidine transporter CytX
  thiM (PF1335): Hydroxyethylthiazole kinase (EC 2.7.1.50)
  thiE (PF1334): Thiamin-phosphate pyrophosphorylase (EC 2.5.1.3)
  thiDN (PF1333): Phosphomethylpyrimidine kinase (EC 2.7.4.7) / Thiamin-phosphate synthase ThiN (EC 2.5.1.3)
